EC 2.4.1.360: 2-hydroxyflavanone C-glucosyltransferase (BRENDA)
Reaction: UDP-alpha-D-glucose + a 2'-hydroxy-beta-oxodihydrochalcone = UDP + a 3'-(beta-D-glucopyranosyl)-2'-hydroxy-beta-oxodihydrochalcone
Class: Transferases > Glycosyltransferases > Hexosyltransferases
Synonyms: CuCGT, FcCGT, OsCGT, UDP-glucose:2-hydroxyflavanone-6(or8)-C-glucosyltransferase, UGT708C1, UGT708C2
MetaCyc pathways: flavonoid di-C-glucosylation; naringenin C-glucosylation; orientin and isoorientin biosynthesis I; pinocembrin C-glucosylation

Hirade, Y.; Kotoku, N.; Terasaka, K.; Saijo-Hamano, Y.; Fukumoto, A.; Mizukami, H. Identification and functional analysis of 2-hydroxyflavanone C-glucosyltransferase in soybean (Glycine max) (2015), FEBS Lett., 589., 1778-1786.
Organisms: Glycine max
Protein: UGT708D1 (I1L3T1)
Substrates and products: UDP-alpha-D-glucose + 2-hydroxynaringenin -> UDP + 6-(beta-D-glucopyranosyl)-2-hydroxynaringenin; UDP-alpha-D-glucose + 2-hydroxynaringenin -> UDP + 8-(beta-D-glucopyranosyl)-2-hydroxynaringenin
Molecular weight: 52520 Da (calculated from amino acid sequence)
Cloning: expressed in Escherichia coli Rosetta 2(DE3)
Names used: FcCGT

Brazier-Hicks, M.; Evans, K.M.; Gershater, M.C.; Puschmann, H.; Steel, P.G.; Edwards, R. The C-glycosylation of flavonoids in cereals (2009), J. Biol. Chem., 284, 17926-17934.
Organisms: Oryza sativa Indica Group
Protein: OsI_25274 (A2YJ67), CGT (C3W7B0)
Substrates and products: 2 UDP-alpha-D-glucose + 2 2,5,7-trihydroxyflavanone -> 2 UDP + 6-(beta-D-glucopyranosyl)-2,5,7-trihydroxyflavanone + 8-(beta-D-glucopyranosyl)-2,5,7-trihydroxyflavanone (meta-stable 2-hydroxyflavanones exist in an equilibirum with their open-form dibenzoylmethane tautomers which probably are the actual glucosyl-acceptors); 2 UDP-alpha-D-glucose + 2 2-hydroxyeriodictyol -> 2 UDP + 6-(beta-D-glucopyranosyl)-2-hydroxyeriodictyol + 8-(beta-D-glucopyranosyl)-2-hydroxyeriodictyol (meta-stable 2-hydroxyflavanones exist in an equilibirum with their open-form dibenzoylmethane tautomers which probably are the actual glucosyl-acceptors); 2 UDP-alpha-D-glucose + 2 2-hydroxynaringenin -> 2 UDP + 6-(beta-D-glucopyranosyl)-2-hydroxynaringenin + 8-(beta-D-glucopyranosyl)-2-hydroxynaringenin (the meta-stable 2-hydroxynaringenin exists in an equilibirum with its open-form 1-(4-hydroxyphenyl)-3-(2,4,6-trihydroxyphenyl)propane-1,3-dione which is the actual glucosyl-acceptor); UDP-alpha-D-glucose + 2',4',6'-trihydroxydihydrochalcone -> UDP + ?; UDP-alpha-D-glucose + 2,4,6-trihydroxybenzophenone -> UDP + ?; UDP-alpha-D-glucose + benzyl 2,4,6-trihydroxybenzoate -> UDP + ?; UDP-alpha-D-glucose + phloretin -> UDP + ?
KM: 0.0025 mM for 2-hydroxynaringenin (pH and temperature not specified in the publication); 0.00478 mM for phloretin (pH and temperature not specified in the publication); 0.008 mM for 2,4,6-trihydroxybenzophenone (pH and temperature not specified in the publication); 0.0083 mM for 2',4',6'-trihydroxydihydrochalcone (pH and temperature not specified in the publication); 0.0165 mM for 2,5,7-trihydroxyflavanone (pH and temperature not specified in the publication)
kcat: 0.11 s-1 for 2,4,6-trihydroxybenzophenone (pH and temperature not specified in the publication); 0.75 s-1 for 2',4',6'-trihydroxydihydrochalcone (pH and temperature not specified in the publication); 0.76 s-1 for 2,5,7-trihydroxyflavanone (pH and temperature not specified in the publication); 3.13 s-1 for 2-hydroxynaringenin (pH and temperature not specified in the publication); 10.84 s-1 for phloretin (pH and temperature not specified in the publication)
kcat/KM: 46.2 mM-1 s-1 for 2,5,7-trihydroxyflavanone (pH and temperature not specified in the publication); 91.2 mM-1 s-1 for 2',4',6'-trihydroxydihydrochalcone (pH and temperature not specified in the publication); 137 mM-1 s-1 for 2,4,6-trihydroxybenzophenone (pH and temperature not specified in the publication); 1254 mM-1 s-1 for 2-hydroxynaringenin (pH and temperature not specified in the publication); 2269 mM-1 s-1 for 3-(4-hydroxyphenyl)-1-(2,4,6-trihydroxyphenyl)propan-1-one (pH and temperature not specified in the publication)
Source tissue: seedling
Molecular weight: 49430 Da (calculated from amino acid sequence); 55250 Da (calculated from amino acid sequence)
Names used: OsCGT

Nagatomo, Y.; Usui, S.; Ito, T.; Kato, A.; Shimosaka, M.; Taguchi, G. Purification, molecular cloning and functional characterization of flavonoid C-glucosyltransferases from Fagopyrum esculentum M. (buckwheat) cotyledon (2014), Plant J., 80., 437-448.
Organisms: Fagopyrum esculentum
Protein: UGT708C2 (A0A0A1H7N4), UGT708C1 (A0A0A1HA03)
Substrates and products: 2 UDP-alpha-D-glucose + 2-hydroxyeriodictyol -> 2 UDP + ?; 2 UDP-alpha-D-glucose + 2-hydroxynaringenin -> 2 UDP + 6,8-di-(beta-D-glucopyranosyl)-2-hydroxynaringenin; 2 UDP-alpha-D-glucose + 2-hydroxypinocembrin -> 2 UDP + ?; 2 UDP-alpha-D-glucose + 2-phenyl-2',4',6'-trihydroxyacetophenone -> 2 UDP + ?; 2 UDP-alpha-D-glucose + phloretin -> 2 UDP + ?; no activity with quercetin, luteorin, apigenin
Source tissue: cotyledon
Molecular weight: 50380 Da (calculated from amino acid sequence); 50430 Da (calculated from amino acid sequence)
pH range: 6-11
Temperature optimum: 45-50 °C (isozyme CGTa); 50-55 °C (isozyme CGTb)
Cloning: expressed in Escherichia coli Rosetta 2(DE3)
Purification: purification via a nickel-affinity column, concentration using Amicon-Ultra-15 Ultracel-10k
Names used: FcCGT

Ito, T.; Fujimoto, S.; Suito, F.; Shimosaka, M.; Taguchi, G. C-Glycosyltransferases catalyzing the formation of di-C-glucosyl flavonoids in citrus plants (2017), Plant J., 91, 187-198.
Organisms: Citrus japonica, Citrus unshiu
Substrates and products: 2 UDP-alpha-D-glucose + 2-hydroxynaringenin -> 2 UDP + 6,8-di-(beta-D-glucopyranosyl)-2-hydroxynaringenin [Citrus unshiu, Citrus japonica]; 2 UDP-alpha-D-glucose + phloretin -> 2 UDP + 3',5'-di-(beta-D-glucopyranosyl)phloretin [Citrus unshiu, Citrus japonica]; no activity with naringenin, apigenin, quercetin, isoliquiritigenin, propyl gallate, and 2',4'dihydroxyacetophenone suggesting that 2',4',6'-trihydroxyacetophenone-like structures are necessary for substrates to be acceptable. Very low activity with phloridzin [Citrus unshiu, Citrus japonica]; UDP-alpha-D-galactose + 2-hydroxypinocembrin -> UDP + ? (low activity with sugar donor UDP-alpha-D-galactose) [Citrus unshiu, Citrus japonica]; UDP-alpha-D-glucose + 2',4',6'-trihydroxyacetophenone -> UDP + ? [Citrus unshiu, Citrus japonica]; UDP-alpha-D-glucose + 2,4,6-trihydroxybenzaldehyde -> UDP + ? [Citrus unshiu, Citrus japonica]; UDP-alpha-D-glucose + 2-phenyl-2',4',6'-trihydroxyacetophenone -> UDP + ? [Citrus unshiu, Citrus japonica]; UDP-alpha-D-glucose + maclurin -> UDP + ? [Citrus unshiu, Citrus japonica]; UDP-alpha-D-glucose + nothofagin -> UDP + ? [Citrus unshiu, Citrus japonica]; UDP-alpha-D-xylose + 6-beta-D-glucopyranosyl-2-hydroxynaringenin -> UDP + ? [Citrus unshiu, Citrus japonica]
KM: 0.00085 mM for 2-hydroxynaringenin (50 mM potassium phosphate buffer, pH 8.0, containing 5 mM 2-mercaptoethanol and 0.01% BSA, 30°C) [Citrus japonica]; 0.0144 mM for nothofagin (50 mM potassium phosphate buffer, pH 8.0, containing 5 mM 2-mercaptoethanol and 0.01% BSA, 30°C) [Citrus japonica]; 0.0715 mM for UDP-alpha-D-glucose (50 mM potassium phosphate buffer, pH 8.0, containing 5 mM 2-mercaptoethanol and 0.01% BSA, 30°C, nothofagin as sugar acceptor) [Citrus japonica]; 0.112 mM for 6-beta-D-glucopyranosyl-2-hydroxynaringenin (50 mM potassium phosphate buffer, pH 8.0, containing 5 mM 2-mercaptoethanol and 0.01% BSA, 30°C) [Citrus japonica]
kcat: 0.8 s-1 for UDP-alpha-D-glucose (50 mM potassium phosphate buffer, pH 8.0, containing 5 mM 2-mercaptoethanol and 0.01% BSA, 30°C, nothofagin as sugar acceptor) [Citrus japonica]; 5.3 s-1 for nothofagin (50 mM potassium phosphate buffer, pH 8.0, containing 5 mM 2-mercaptoethanol and 0.01% BSA, 30°C) [Citrus japonica]; 5.7 s-1 for 6-beta-D-glucopyranosyl-2-hydroxynaringenin (50 mM potassium phosphate buffer, pH 8.0, containing 5 mM 2-mercaptoethanol and 0.01% BSA, 30°C) [Citrus japonica]; 7.6 s-1 for 2-hydroxynaringenin (50 mM potassium phosphate buffer, pH 8.0, containing 5 mM 2-mercaptoethanol and 0.01% BSA, 30°C) [Citrus japonica]; 12 s-1 for phloretin (50 mM potassium phosphate buffer, pH 8.0, containing 5 mM 2-mercaptoethanol and 0.01% BSA, 30°C) [Citrus japonica]
kcat/KM: 0.0089 mM-1 s-1 for 2-hydroxynaringenin (50 mM potassium phosphate buffer, pH 8.0, containing 5 mM 2-mercaptoethanol and 0.01% BSA, 30°C) [Citrus japonica]; 0.037 mM-1 s-1 for nothofagin (50 mM potassium phosphate buffer, pH 8.0, containing 5 mM 2-mercaptoethanol and 0.01% BSA, 30°C) [Citrus japonica]; 0.11 mM-1 s-1 for UDP-alpha-D-glucose (50 mM potassium phosphate buffer, pH 8.0, containing 5 mM 2-mercaptoethanol and 0.01% BSA, 30°C, nothofagin as sugar acceptor) [Citrus japonica]; 0.51 mM-1 s-1 for 6-beta-D-glucopyranosyl-2-hydroxynaringenin (50 mM potassium phosphate buffer, pH 8.0, containing 5 mM 2-mercaptoethanol and 0.01% BSA, 30°C) [Citrus japonica]
Source tissue: flower [Citrus japonica]; leaf [Citrus unshiu, Citrus japonica]; detected in all plant organs [Citrus unshiu, Citrus japonica]
pH range: 8-11 (more than 65% of maximum activity in this range) [Citrus unshiu, Citrus japonica]
Temperature optimum: 45 °C [Citrus unshiu]; 50 °C [Citrus japonica]
Thermal stability: 55 °C (inactivation above) [Citrus unshiu]; 60 °C (activity is significantly retained up to 60°C) [Citrus japonica]
Cloning: expressed in Escherichia coli Rosetta 2(DE3) [Citrus unshiu, Citrus japonica]
Purification: purification via a nickel-affinity column, concentration using Amicon-Ultra-15 Ultracel-10k [Citrus japonica]
Names used: CuCGT [Citrus unshiu]; FcCGT [Citrus japonica]

Gutmann, A.; Nidetzky, B .: Enzymatic C-glycosylation: Insights from the study of a complementary pair of plant O- and C-glucosyltransferases (2013), Pure Appl. Chem., 85, 1865-1877.
Organisms: Oryza sativa Indica Group
Protein: CGT (C3W7B0)
Substrates and products: 2 UDP-alpha-D-glucose + 2 2-hydroxynaringenin -> 2 UDP + 6-(beta-D-glucopyranosyl)-2-hydroxynaringenin + 8-(beta-D-glucopyranosyl)-2-hydroxynaringenin (the meta-stable 2-hydroxynaringenin exists in an equilibirum with its open-form 1-(4-hydroxyphenyl)-3-(2,4,6-trihydroxyphenyl)propane-1,3-dione which is the actual glucosyl-acceptor)
Molecular weight: 49430 Da (calculated from amino acid sequence)
Names used: OsCGT

Kerscher, F.; Franz, G. Isolation and Some Properties of an UDP-glucose 2-hydroxyflavanone-6(or 8)-C-glucosyltransferase from Fagopyrum esculentum M. cotyledons (1988), J. Plant Physiol., 132, 110-115 .
Organisms: Fagopyrum esculentum
Protein: Moench
Substrates and products: no activity with 2,5-dihydroxyflavanone or 2,4-dihydroxydibenzoylmethane. The enzyme also transfered the sugar moiety from UDP-Gal and UDP-Xyl to the aglycon by forming a C-glycosidic linkage, but not from UDP-GlcA; UDP-alpha-D-glucose + 2,5,7-trihydroxy-2-phenyl-2,3-dihydro-4H-1-benzopyran-4-one -> UDP + ?; UDP-alpha-D-glucose + 2-hydroxynaringenin -> UDP + isovitexin + H2O; UDP-alpha-D-glucose + 2-hydroxynaringenin -> UDP + vitexin + H2O; UDP-D-galactose + 2-hydroxynaringenin -> UDP + isovitexin; UDP-D-galactose + 2-hydroxynaringenin -> UDP + vitexin; UDP-xylose + 2-hydroxynaringenin -> UDP + isovitexin; UDP-xylose + 2-hydroxynaringenin -> UDP + vitexin
Metals and ions: Al3+ (increases the enzyme activity at pH 8); Fe3+ (stimulates activity); Mg2+, Ca2+, Co2+ and Cu2+ have no significant effect in activity
Inhibitors (-): 2,4-dihydroxydibenzoylmethane (aglycon concentrations higher than 0.05 mM inhibit the reaction; competitive inhibitor); 2-hydroxynaringenin (aglycon concentrations higher than 0.05 mM inhibit the reaction); Fe2+; Mn2+; concentrations of the glucosyldonor up to 0.5 mM increase the rate of product formation. EDTA has no significant effect in activity; Zn2+
Source tissue: cotyledon
Molecular weight: 41000 Da (gel filtration)
pH optimum: 9.8
Names used: UDP-glucose:2-hydroxyflavanone-6(or8)-C-glucosyltransferase

Hao, B.; Caulfield, J.C.; Hamilton, M.L.; Pickett, J.A.; Midega, C.A.; Khan, Z.R.; Wang, J.; Hooper, A.M. Biosynthesis of natural and novel C-glycosylflavones utilising recombinant Oryza sativa C-glycosyltransferase (OsCGT) and Desmodium incanum root proteins (2016), Phytochemistry, 125, 73-87 .
Organisms: Oryza sativa Japonica Group
Protein: CGT (Q5VMI0)
Substrates and products: UDP-alpha-D-glucose + 2,5,7-trihydroxy-2-(3,4,5-trihydroxyphenyl)-2,3-dihydro-4H-1-benzopyran-4-one -> UDP + affinetin + H2O (the enzyme is specific for its sugar donors. It shows no activity with UDP-glucuronic acid, UDP-galactose, UDP-arabinose, or UDP-N-acetylglucosamine. Products: 40% affinetin and 27% isoaffinetin); UDP-alpha-D-glucose + 2,5,7-trihydroxy-2-(3,4,5-trihydroxyphenyl)-2,3-dihydro-4H-1-benzopyran-4-one -> UDP + isoaffinetin + H2O (the enzyme is specific for its sugar donors. It shows no activity with UDP-glucuronic acid, UDP-galactose, UDP-arabinose, or UDP-N-acetylglucosamine. Products: 40% affinetin and 27% isoaffinetin); UDP-alpha-D-glucose + 2,5,7-trihydroxy-2-(3-hydroxyphenyl)-2,3-dihydro-4H-1-benzopyran-4-one -> UDP + ? (the enzyme is specific for its sugar donors. It shows no activity with UDP-glucuronic acid, UDP-galactose, UDP-arabinose, or UDP-N-acetylglucosamine. Products: 14% 8-C-glucoside and 25% 6-C-glucoside); UDP-alpha-D-glucose + 2,5,7-trihydroxy-2-(4-hydroxy-3,5-dimethoxyphenyl)-2,3-dihydro-4H-1-benzopyran-4-one -> UDP + isopyrenin + H2O (the enzyme is specific for its sugar donors. It shows no activity with UDP-glucuronic acid, UDP-galactose, UDP-arabinose, or UDP-N-acetylglucosamine. Products: 69% pyrenin and 21% isopyrenin); UDP-alpha-D-glucose + 2,5,7-trihydroxy-2-(4-hydroxy-3,5-dimethoxyphenyl)-2,3-dihydro-4H-1-benzopyran-4-one + H+ -> UDP + pyrenin + H2O (the enzyme is specific for its sugar donors. It shows no activity with UDP-glucuronic acid, UDP-galactose, UDP-arabinose, or UDP-N-acetylglucosamine. Products: 69% pyrenin and 21% isopyrenin); UDP-alpha-D-glucose + 2,5,7-trihydroxy-2-(4-hydroxy-3-methoxyphenyl)-2,3-dihydro-4H-1-benzopyran-4-one -> UDP + isoscoparin + H2O (the enzyme is specific for its sugar donors. It shows no activity with UDP-glucuronic acid, UDP-galactose, UDP-arabinose, or UDP-N-acetylglucosamine. Products: 41% scoparin and 53% isoscoparin); UDP-alpha-D-glucose + 2,5,7-trihydroxy-2-(4-hydroxy-3-methoxyphenyl)-2,3-dihydro-4H-1-benzopyran-4-one -> UDP + scoparin + H2O (the enzyme is specific for its sugar donors. It shows no activity with UDP-glucuronic acid, UDP-galactose, UDP-arabinose, or UDP-N-acetylglucosamine. Products: 41% scoparin and 53% isoscoparin); UDP-alpha-D-glucose + 2,5,7-trihydroxy-2-(4-methoxyphenyl)-2,3-dihydro-4H-1-benzopyran-4-one -> UDP + cytisocide + H2O (the enzyme is specific for its sugar donors. It shows no activity with UDP-glucuronic acid, UDP-galactose, UDP-arabinose, or UDP-N-acetylglucosamine. Products: 44% cytisocide and 52% isocytisocide); UDP-alpha-D-glucose + 2,5,7-trihydroxy-2-(4-methoxyphenyl)-2,3-dihydro-4H-1-benzopyran-4-one -> UDP + isocytisocide + H2O (the enzyme is specific for its sugar donors. It shows no activity with UDP-glucuronic acid, UDP-galactose, UDP-arabinose, or UDP-N-acetylglucosamine. Products: 44% cytisocide and 52% isocytisocide); UDP-alpha-D-glucose + 2,5,7-trihydroxy-2-phenyl-2,3-dihydro-4H-1-benzopyran-4-one -> UDP + 6-C-glucosylchrysin + H2O (the enzyme is specific for its sugar donors. It shows no activity with UDP-glucuronic acid, UDP-galactose, UDP-arabinose, or UDP-N-acetylglucosamine. Products: 33% 8-C-glucosylchrysin and 47% 6-C-glucosylchrysin); UDP-alpha-D-glucose + 2,5,7-trihydroxy-2-phenyl-2,3-dihydro-4H-1-benzopyran-4-one -> UDP + 8-C-glucosylchrysin + H2O (the enzyme is specific for its sugar donors. It shows no activity with UDP-glucuronic acid, UDP-galactose, UDP-arabinose, or UDP-N-acetylglucosamine. Products: 33% 8-C-glucosylchrysin and 47% 6-C-glucosylchrysin); UDP-alpha-D-glucose + 2,5,7-trihydroxy-2-[4-(trifluoromethyl)phenyl]-2,3-dihydro-4H-1-benzopyran-4-one -> UDP + ? (the enzyme is specific for its sugar donors. It shows no activity with UDP-glucuronic acid, UDP-galactose, UDP-arabinose, or UDP-N-acetylglucosamine. Products: 34% 8-C-glucoside and 42% 6-C-glucoside); UDP-alpha-D-glucose + 2-(3,5-dihydroxyphenyl)-2,5,7-trihydroxy-2,3-dihydro-4H-1-benzopyran-4-one -> UDP + ? (the enzyme is specific for its sugar donors. It shows no activity with UDP-glucuronic acid, UDP-galactose, UDP-arabinose, or UDP-N-acetylglucosamine. Products: 47% 8-C-glucoside and 43% 6-C-glucoside)
Substrates and products: UDP-alpha-D-glucose + 2-(3-fluoro-4-hydroxyphenyl)-2,5,7-trihydroxy-2,3-dihydro-4H-1-benzopyran-4-one -> UDP + ? (the enzyme is specific for its sugar donors. It shows no activity with UDP-glucuronic acid, UDP-galactose, UDP-arabinose, or UDP-N-acetylglucosamine. Products: 17% 8-C-glucoside and 27% 6-C-glucoside); UDP-alpha-D-glucose + 2-(3-fluoro-4-hydroxyphenyl)-2,5,7-trihydroxy-2,3-dihydro-4H-1-benzopyran-4-one -> UDP + ? (the enzyme is specific for its sugar donors. It shows no activity with UDP-glucuronic acid, UDP-galactose, UDP-arabinose, or UDP-N-acetylglucosamine. Products: 42% 8-C-glucoside and 56% 6-C-glucoside); UDP-alpha-D-glucose + 2-(4-ethoxyphenyl)-2,5,7-trihydroxy-2,3-dihydro-4H-1-benzopyran-4-one -> UDP + ? (the enzyme is specific for its sugar donors. It shows no activity with UDP-glucuronic acid, UDP-galactose, UDP-arabinose, or UDP-N-acetylglucosamine. Products: 34% 8-C-glucoside and 38% 6-C-glucoside); UDP-alpha-D-glucose + 2-(4-fluorophenyl)-2,5,7-trihydroxy-2,3-dihydro-4H-1-benzopyran-4-one -> UDP + ? (the enzyme is specific for its sugar donors. It shows no activity with UDP-glucuronic acid, UDP-galactose, UDP-arabinose, or UDP-N-acetylglucosamine. Products: 45% 8-C-glucoside and 47% 6-C-glucoside); UDP-alpha-D-glucose + 2-hydroxyeriodictyol -> UDP + isoorientin + H2O (the enzyme is specific for its sugar donors. It shows no activity with UDP-glucuronic acid, UDP-galactose, UDP-arabinose, or UDP-N-acetylglucosamine. Products: 43% orientin and 56% isoorientin); UDP-alpha-D-glucose + 2-hydroxyeriodictyol -> UDP + orientin + H2O (the enzyme is specific for its sugar donors. It shows no activity with UDP-glucuronic acid, UDP-galactose, UDP-arabinose, or UDP-N-acetylglucosamine. Products: 43% orientin and 56% isoorientin); UDP-alpha-D-glucose + 2-hydroxynaringenin -> UDP + isovitexin + H2O (the enzyme is specific for its sugar donors. It shows no activity with UDP-glucuronic acid, UDP-galactose, UDP-arabinose, or UDP-N-acetylglucosamine. Products: 44% vitexin and 53% isovitexin); UDP-alpha-D-glucose + 2-hydroxynaringenin -> UDP + vitexin + H2O (the enzyme is specific for its sugar donors. It shows no activity with UDP-glucuronic acid, UDP-galactose, UDP-arabinose, or UDP-N-acetylglucosamine. Products: 44% vitexin and 53% isovitexin)
Application: synthesis (biosynthesis of natural and novel C-glycosylflavones utilising recombinant Oryza sativa C-glycosyltransferase and Desmodium incanum root proteins)
Names used: OsCGT

Ito, T.; Fujimoto, S.; Shimosaka, M.; Taguchi, G. Production of C-glucosides of flavonoids and related compounds by Escherichia coli expressing buckwheat C-glucosyltransferase (2014), Plant Biotechnol., 31, 519-524 .
Organisms: Fagopyrum esculentum
Protein: UGT708C1 (A0A0A1HA03)
Cloning: expression in Escherichia coli
Application: synthesis (production of C-glucosides of flavonoids and related compounds (i.e., 2-hydroxyflavanone, dihydrochalcone, and trihydroxyacetophenone) by Escherichia coli expressing C-glucosyltransferase from Fagopyrum esculentum. The substrates in their respective cultures were taken up by the cells and C-glucosylated, and the products were released into the culture media. The bioconversion process was completed in 1-2 h, but products were already observed immediately after addition of the substrates (0.2 mM). The conversion rates of these substrates reaches 80-95%)
Names used: UGT708C1

Taguchi, G. Flavonoid biosynthesis in buckwheat (2016), Molecular Breeding and Nutritional Aspects of Buckwheat (ed. Zhou M. and Kreft I. and Woo S.H.), 2016, 377-386 .
Organisms: Fagopyrum esculentum
Protein: UGT708C2 (A0A0A1H7N4), UGT708C1 (A0A0A1HA03)
Natural substrates and products: UDP-alpha-D-glucose + 2-hydroxynaringenin -> UDP + ?; UDP-alpha-D-glucose + a 2'-hydroxy-beta-oxodihydrochalcone -> UDP + a 3'-(beta-D-glucopyranosyl)-2'-hydroxy-beta-oxodihydrochalcone
Function: metabolism (the enzyme is involved in the proposed biosynthetic pathway of C-glucosylflavones in buckwheat, overview. It starts with the hydroxylation of the 2-position of flavanone, which is the intermedixadate product of flavonol biosynthesis. The produced 2-hydroxyflavanone is in equilibrium with one of its open-circular forms (2',4',6'-trihydroxyacetophenone-like structure, dibenzoylxadmethane form), which is C-glucosylated by CGT. The formed C-glucoside is also in equilibrium with its two closed-circular forms, that is, 2-hydroxyflavanone 6-C-glucoside and 8-C-glucoside, because the sugar moiety of the open-circular form of C-glucoside can be rotated. They are then enzymatically dehydrated to produce two C-glucosylflavones); physiological function (FeCGT enxadzymes (UGT708C1 and UGT708C2) show C-glucosylation activity toward 2-hydroxyflavanones and related compounds having a 2',4',6'-trihydroxyacetophenone-like structure but not toward flavones or flavonols, indicating that the open-circular form of 2-hydroxyflavanones is their substrate)
Source tissue: cotyledon (immature, 3-5 days after sawing)
Names used: UGT708C1; UGT708C2